Organism: Homo sapiens

Regulation collected from pathway and interaction resources:
[this gene product] ([this gene product]) acts on [this gene product] [CellChatDB; PMID 32694982, 35253643]
PCDHA10 (Protocadherin alpha-10) activates [this gene product] [SIGNOR; PMID 16697637]
PCDHA2 (Protocadherin alpha-2) activates [this gene product] [SIGNOR; PMID 16697637]
AR (Androgen receptor) regulates transcription of [this gene product] [HTRIdb; PMID 20610535]

Intercellular roles and location: adhesion, cell adhesion, cell surface, cell surface ligand, plasma membrane, plasma membrane transmembrane, receptor, transmembrane

Target: PCDHGA2
Identifier: Q9Y5H1
Protein name: Protocadherin gamma-A2